A compound

Properties
Sequence: Asp Ile Leu Ile Ile Val Gly Gly
Type: Peptide
Organism: Streptococcus pyogenes

Pathways
Quorum sensing (map02024)

Name of this compound: SHP3
KEGG compound C21225
Also called: Short hydrophobic peptide 3

Cross-references
PubChem: 316933506
